MNXR175990: QHEDH

Reaction: Aldehydes (MNXM491164) + Reduced-Azurins (MNXM734755) = Primary-Alcohols (MNXM680779) + Oxidized-Azurins (MNXM731171)
Not balanced or not checked.
Compounds:
- Aldehydes (MNXM491164; seedM:cpd22319), CHO*, charge 0, SMILES [*]C([H])=O
- Reduced-Azurins (MNXM734755; seedM:cpd28065)
- Primary-Alcohols (MNXM680779; seedM:cpd27914), CH3O*, charge 0, SMILES [*]C([H])([H])O[H]
- Oxidized-Azurins (MNXM731171; seedM:cpd27741)
EC numbers: 1.1.9.1 (alcohol dehydrogenase (azurin))

The same reaction in each source database:
- ModelSEED rxn21646 (QHEDH; ADHIIB; RXN-11335.c; alcohol dehydrogenase (azurin); alcohol:azurin oxidoreductase; quinohaemoprotein ethanol dehydrogenase; type II quinoprotein alcohol dehydrogenase): Oxidized-Azurins + Primary-Alcohols = 2 H+ + Aldehydes + Reduced-Azurins
